Organism: Escherichia coli K-12 MG1655
Source: RegulonDB 14.5
Location: 676711-678842, forward strand
Promoter sequences: the transcription start is the capital letter

Genes in order:
1. ybeR (b0645): DUF1266 domain-containing protein YbeR
2. djlB (b0646): J domain-containing protein DjlB

Transcription units:
- ybeR, djlB. Weak evidence.

Operon: ybeR-djlB
